12alpha-hydroxy-3-oxo-5beta-cholan-24-oate + NADH + H(+) = isodeoxycholate + NAD(+)
Rhea reaction RHEA:47492

Left side:
- 12alpha-hydroxy-3-oxo-5beta-cholan-24-oate [12α-hydroxy-3-oxo-5β-cholan-24-oate]: CHEBI:87734; formula C24H37O4, charge -1; SMILES C[C@H](CCC(=O)[O-])[C@H]1CC[C@H]2[C@@H]3CC[C@@H]4CC(=O)CC[C@]4(C)[C@H]3C[C@H](O)[C@]12C
- NADH [NADH(2−)]: CHEBI:57945; formula C21H27N7O14P2, charge -2; SMILES NC(=O)C1=CN([C@@H]2O[C@H](COP(=O)([O-])OP(=O)([O-])OC[C@H]3O[C@@H](n4cnc5c(N)ncnc54)[C@H](O)[C@@H]3O)[C@@H](O)[C@H]2O)C=CC1
- H(+) [hydron]: CHEBI:15378; formula H, charge 1; SMILES [H+]
Right side:
- isodeoxycholate [3β,12α-dihydroxy-5β-cholan-24-oate]: CHEBI:87733; formula C24H39O4, charge -1; SMILES C[C@H](CCC(=O)[O-])[C@H]1CC[C@H]2[C@@H]3CC[C@@H]4C[C@@H](O)CC[C@]4(C)[C@H]3C[C@H](O)[C@]12C
- NAD(+) [NAD(1−)]: CHEBI:57540; formula C21H26N7O14P2, charge -1; SMILES NC(=O)c1ccc[n+]([C@@H]2O[C@H](COP(=O)([O-])OP(=O)([O-])OC[C@H]3O[C@@H](n4cnc5c(N)ncnc54)[C@H](O)[C@@H]3O)[C@@H](O)[C@H]2O)c1
Reaction SMILES (left to right): [H][C@]12CC[C@]3([H])[C@]([H])(C[C@H](O)[C@@]4(C)[C@@]3([H])CC[C@]4([H])[C@H](C)CCC(=O)[O-])[C@@]1(C)CCC(=O)C2.NC(=O)C1=CN([C@@H]2O[C@H](COP(=O)([O-])OP(=O)([O-])OC[C@H]3O[C@@H](N4C=NC5=C4N=CN=C5N)[C@H](O)[C@@H]3O)[C@@H](O)[C@H]2O)C=CC1.[H+]>>[H][C@]12CC[C@]3([H])[C@]([H])(C[C@H](O)[C@@]4(C)[C@@]3([H])CC[C@]4([H])[C@H](C)CCC(=O)[O-])[C@@]1(C)CC[C@H](O)C2.NC(=O)C1=CC=C[N+]([C@@H]2O[C@H](COP(=O)([O-])OP(=O)([O-])OC[C@H]3O[C@@H](N4C=NC5=C4N=CN=C5N)[C@H](O)[C@@H]3O)[C@@H](O)[C@H]2O)=C1
Status: approved, chemically balanced.

Enzymes curated in Swiss-Prot (3 proteins, 2 organisms):
- Eggerthella lenta (strain ATCC 25559 / DSM 2243 / CCUG 17323 / JCM 9979 / KCTC 3265 / NCTC 11813 / VPI 0255 / 1899 B) (Eubacterium lentum): Elen_1325, 3beta-hydroxysteroid dehydrogenase 2 (C8WGQ3; physiological direction left-to-right; experimental; PMID:26192599); Elen_0198, 3beta-hydroxysteroid dehydrogenase 1 (C8WJW0; physiological direction left-to-right; experimental; PMID:26192599)
- Mediterraneibacter gnavus (strain ATCC 29149 / DSM 114966 / JCM 6515 / VPI C7-9) (Ruminococcus gnavus): RUMGNA_00694, 3beta-hydroxysteroid dehydrogenase (A7AZH2; physiological direction left-to-right; experimental; PMID:26192599)

Literature: PMID:26192599
